Organism: Saccharolobus islandicus (strain M.14.25 / Kamchatka #1) (Sulfolobus islandicus)

Sub-pathway: L-isoleucine from 2-oxobutanoate
Step 2 of 4: Ketol-acid reductoisomerase (NADP(+)), gene ilvC (M1425_1555), UniProt C3MW82, EC 1.1.1.86
  (2R)-2,3-dihydroxy-3-methylbutanoate + NADP(+) = (2S)-2-acetolactate + NADPH + H(+) [RHEA:22068]
  (2R,3R)-2,3-dihydroxy-3-methylpentanoate + NADP(+) = (S)-2-ethyl-2-hydroxy-3-oxobutanoate + NADPH + H(+) [RHEA:13493]
  Cofactors: Mg(2+)
  Function: Involved in the biosynthesis of branched-chain amino acids (BCAA). Catalyzes an alkyl-migration followed by a ketol-acid reduction of (S)-2-acetolactate (S2AL) to yield (R)-2,3-dihydroxy-isovalerate. In the isomerase reaction, S2AL is rearranged via a Mg-dependent methyl migration to produce 3-hydroxy-3-methyl-2-ketobutyrate (HMKB). In the reductase reaction, this 2-ketoacid undergoes a metal-dependent reduction by NADPH to yield (R)-2,3-dihydroxy-isovalerate.
  Evidence for the pathway: by sequence model
Step 3 of 4: Dihydroxy-acid dehydratase, gene ilvD (M1425_2257), UniProt C3MS47, EC 4.2.1.9
  (2R)-2,3-dihydroxy-3-methylbutanoate => 3-methyl-2-oxobutanoate + H2O [RHEA:24809]
  (2R,3R)-2,3-dihydroxy-3-methylpentanoate => (S)-3-methyl-2-oxopentanoate + H2O [RHEA:27694]
  Cofactors: [2Fe-2S] cluster, Mg(2+)
  Function: Functions in the biosynthesis of branched-chain amino acids. Catalyzes the dehydration of (2R,3R)-2,3-dihydroxy-3-methylpentanoate (2,3-dihydroxy-3-methylvalerate) into 2-oxo-3-methylpentanoate (2-oxo-3-methylvalerate) and of (2R)-2,3-dihydroxy-3-methylbutanoate (2,3-dihydroxyisovalerate) into 2-oxo-3-methylbutanoate (2-oxoisovalerate), the penultimate precursor to L-isoleucine and L-valine, respectively.
  Evidence for the pathway: by sequence model

Pathway: L-isoleucine biosynthesis (amino-acid biosynthesis) in Saccharolobus islandicus (strain M.14.25 / Kamchatka #1) (Sulfolobus islandicus).
